Curated chemical-gene interactions, Comparative Toxicogenomics Database
Organism: Mus musculus

The compound results in increased expression of mRNA:
- Cxcl10, Cxcl9, Il12b, Il27 (PMID 19426678)
- Htr2a, Plcb1, Rgs4 (PMID 24889602)
- Prl2b1, Socs3, Timp1 (PMID 21195166)
- Ifng, Il2 (PMID 9328138)
- Il10, Il1b (PMID 22771370)
- Klrk1, Tnfsf10 (PMID 16472598)
- Mir155, Socs1 (PMID 22546503)
- Myd88, Tlr3 (PMID 18306459)
- Ccl5 (PMID 25780039)
- Fabp4 (PMID 15705927)
- Ifnb1 (PMID 16116226)
- Il6 (PMID 18323514)
- Isg15 (PMID 36958387)
- Nos2 (PMID 17321468)
- Sesn2 (PMID 25637945)
- Tnf (PMID 17238832)

The compound results in increased expression of protein:
- Ccl3, Ccl4, Csf2, Cxcl1, Il12b, Il6 (PMID 19500611)
- Ifng, Il1b, Nos2, Tnf (PMID 17321468)
- Il17a, Il4 (PMID 30836164)
- Klrk1, Tnfsf10 (PMID 16472598)
- Il10 (PMID 22771370)
- Il33 (PMID 25747661)
- Ptgs2 (PMID 16116226)

The compound results in increased secretion of protein:
- Ccl11, Ccl2, Ccl4, Ccl5, Cxcl9 (PMID 24056979)
- Ifnb1 (PMID 24600036)
- Tnf (PMID 17868967)

The compound results in decreased expression of protein:
- Fmr1, P2rx7, P2ry2 (PMID 23516405)
- Gh, Igf1, Igfbp3 (PMID 21195166)

The compound results in increased phosphorylation of protein:
- Ikbke, Irf3, Mapk1, Mapk3, Tbk1 (PMID 25780039)
- Stat1 (PMID 30726814)

The compound results in decreased phosphorylation of protein:
- Mapk1, Mapk3 (PMID 23516405)

The compound results in increased degradation of protein:
- Appl1 (PMID 25780039)

The compound results in decreased expression of mRNA:
- Igf1 (PMID 1705203)

The compound results in increased activity of protein:
- Tlr3 (PMID 25780039)

Interactions in context:
- AHR protein affects the reaction [[the compound co-treated with Tetrachlorodibenzodioxin] results in increased expression of IL22 mRNA] (PMID 35295139)
- APPL1 protein inhibits the reaction [the compound results in increased expression of IL1B protein] (PMID 25780039)
- APPL1 protein inhibits the reaction [the compound results in increased expression of TNF protein] (PMID 25780039)
- APPL1 protein promotes the reaction [the compound results in increased expression of CCL5 mRNA] (PMID 25780039)
- APPL1 protein promotes the reaction [the compound results in increased expression of CXCL10 mRNA] (PMID 25780039)
- APPL1 protein promotes the reaction [the compound results in increased expression of IFNB1 mRNA] (PMID 25780039)
- APPL1 protein promotes the reaction [the compound results in increased phosphorylation of IKBKE protein] (PMID 25780039)
- APPL1 protein promotes the reaction [the compound results in increased phosphorylation of IRF3 protein] (PMID 25780039)
- APPL1 protein promotes the reaction [the compound results in increased phosphorylation of TBK1 protein] (PMID 25780039)
- bafilomycin A1 promotes the reaction [the compound results in increased degradation of APPL1 protein] (PMID 25780039)
- benzyloxycarbonylleucyl-leucyl-leucine aldehyde inhibits the reaction [the compound results in increased degradation of APPL1 protein] (PMID 25780039)
- Chloroquine inhibits the reaction [the compound results in increased degradation of APPL1 protein] (PMID 25780039)
- trametinib inhibits the reaction [the compound results in increased degradation of APPL1 protein] (PMID 25780039)
- U 0126 inhibits the reaction [the compound results in increased degradation of APPL1 protein] (PMID 25780039)
- the compound promotes the reaction [4-iodo-2,5-dimethoxyphenylisopropylamine results in increased expression of BDNF mRNA] (PMID 24889602)
- [the compound results in increased susceptibility to 4-iodo-2,5-dimethoxyphenylisopropylamine] which results in increased expression of BDNF mRNA (PMID 24889602)
- methyldithiocarbamate inhibits the reaction [the compound results in increased secretion of CCL11 protein] (PMID 24056979)
- methyldithiocarbamate inhibits the reaction [the compound results in increased secretion of CCL2 protein] (PMID 24056979)
- Ethanol inhibits the reaction [the compound results in increased expression of CCL3 protein] (PMID 19500611)
- Ethanol inhibits the reaction [the compound results in increased expression of CCL4 protein] (PMID 19500611)
- methyldithiocarbamate inhibits the reaction [the compound results in increased secretion of CCL4 protein] (PMID 24056979)
- methyldithiocarbamate inhibits the reaction [the compound results in increased secretion of CCL5 protein] (PMID 24056979)
- trametinib promotes the reaction [the compound results in increased expression of CCL5 mRNA] (PMID 25780039)
- Ethanol inhibits the reaction [the compound results in increased expression of CSF2 protein] (PMID 19500611)
- Ethanol inhibits the reaction [the compound results in increased expression of CXCL1 protein] (PMID 19500611)
- chrysin inhibits the reaction [the compound results in increased expression of CXCL10 mRNA] (PMID 19426678)
- eriodictyol inhibits the reaction [the compound results in increased expression of CXCL10 mRNA] (PMID 19426678)
- Luteolin inhibits the reaction [the compound results in increased expression of CXCL10 mRNA] (PMID 19426678)
- Quercetin inhibits the reaction [the compound results in increased expression of CXCL10 mRNA] (PMID 19426678)
- trametinib promotes the reaction [the compound results in increased expression of CXCL10 mRNA] (PMID 25780039)
- Luteolin inhibits the reaction [the compound results in increased expression of CXCL9 mRNA] (PMID 19426678)
- methyldithiocarbamate inhibits the reaction [the compound results in increased secretion of CXCL9 protein] (PMID 24056979)
- DNM2 protein promotes the reaction [the compound results in increased phosphorylation of IRF3 protein] (PMID 25780039)
- the compound promotes the reaction [4-iodo-2,5-dimethoxyphenylisopropylamine results in increased expression of EGR1 mRNA] (PMID 24889602)
- [the compound results in increased susceptibility to 4-iodo-2,5-dimethoxyphenylisopropylamine] which results in increased expression of EGR1 mRNA (PMID 24889602)
- EIF2AK2 results in increased susceptibility to the compound (PMID 10944112)
- Suramin inhibits the reaction [the compound results in decreased expression of FMR1 protein] (PMID 23516405)
- apilimod inhibits the reaction [the compound results in increased secretion of IFNB1 protein] (PMID 24600036)
- BX795 inhibits the reaction [the compound results in increased expression of IFNB1 protein] (PMID 25780039)
- Luteolin inhibits the reaction [the compound results in increased expression of IFNB1 mRNA] (PMID 19426678)
- pitavastatin inhibits the reaction [the compound results in increased expression of IFNB1 mRNA] (PMID 18323514)
- Pravastatin inhibits the reaction [the compound results in increased expression of IFNB1 mRNA] (PMID 18323514)
- Progesterone inhibits the reaction [the compound results in increased expression of IFNB1 mRNA] (PMID 22546503)
- Resveratrol inhibits the reaction [the compound results in increased expression of IFNB1 mRNA] (PMID 16116226)
- sodium arsenite inhibits the reaction [the compound results in increased expression of IFNB1 mRNA] (PMID 30726814)
- sodium arsenite inhibits the reaction [the compound results in increased secretion of IFNB1 protein] (PMID 30726814)
- Sodium Selenite inhibits the reaction [the compound results in increased expression of IFNB1 mRNA] (PMID 18279804)
- trametinib promotes the reaction [the compound results in increased expression of IFNB1 mRNA] (PMID 25780039)
- Ethanol inhibits the reaction [the compound results in increased expression of IFNG protein] (PMID 19500611)
- IL6 protein affects the reaction [the compound results in decreased expression of IGF1 protein] (PMID 21195166)
- IL6 protein affects the reaction [the compound results in decreased expression of IGFBP3 protein] (PMID 21195166)
- Citrinin inhibits the reaction [the compound results in increased expression of IL10 mRNA] (PMID 22771370)
- Citrinin inhibits the reaction [the compound results in increased expression of IL10 protein] (PMID 22771370)
- Ethanol inhibits the reaction [the compound results in increased expression of IL12B protein] (PMID 19500611)
- Luteolin inhibits the reaction [the compound results in increased expression of IL12B mRNA] (PMID 19426678)
- Citrinin inhibits the reaction [the compound results in increased expression of IL1B mRNA] (PMID 22771370)
- Ethanol inhibits the reaction [the compound results in increased expression of IL1B protein] (PMID 19500611)
- the compound promotes the reaction [deoxynivalenol results in increased expression of IL1B mRNA] (PMID 16687389)
- [the compound co-treated with Tetrachlorodibenzodioxin] results in increased expression of IL22 mRNA (PMID 35295139)
- Luteolin inhibits the reaction [the compound results in increased expression of IL27 mRNA] (PMID 19426678)
- N-(oxo-5,6-dihydrophenanthridin-2-yl)-N,N-dimethylacetamide hydrochloride inhibits the reaction [the compound results in increased expression of IL33 protein] (PMID 25747661)
- Ethanol inhibits the reaction [the compound results in increased expression of IL6 protein] (PMID 19500611)
- IL6 protein affects the reaction [the compound results in increased expression of PRL2B1 mRNA] (PMID 21195166)
- IL6 protein affects the reaction [the compound results in increased phosphorylation of and results in increased activity of STAT3 protein] (PMID 21195166)
- Luteolin inhibits the reaction [the compound results in increased expression of IL6 mRNA] (PMID 19426678)
- pitavastatin inhibits the reaction [the compound results in increased expression of IL6 mRNA] (PMID 18323514)
- the compound promotes the reaction [deoxynivalenol results in increased expression of IL6 mRNA] (PMID 16687389)
- Pravastatin inhibits the reaction [the compound results in increased expression of IL6 mRNA] (PMID 18323514)
- sodium arsenite inhibits the reaction [the compound results in increased expression of IL6 mRNA] (PMID 30726814)
- BX795 inhibits the reaction [the compound results in increased phosphorylation of IRF3 protein] (PMID 25780039)
- Chloroquine inhibits the reaction [the compound results in increased phosphorylation of IRF3 protein] (PMID 25780039)
- chrysin inhibits the reaction [the compound results in increased expression of IRF3 mRNA] (PMID 19426678)
- eriodictyol inhibits the reaction [the compound results in increased expression of IRF3 mRNA] (PMID 19426678)
- Quercetin inhibits the reaction [the compound results in increased expression of IRF3 mRNA] (PMID 19426678)
- Sodium Selenite inhibits the reaction [the compound results in increased activity of IRF3 protein] (PMID 18279804)
- Suramin inhibits the reaction [the compound results in decreased phosphorylation of MAPK1 protein] (PMID 23516405)
- trametinib inhibits the reaction [the compound results in increased phosphorylation of MAPK1 protein] (PMID 25780039)
- U 0126 inhibits the reaction [the compound results in increased phosphorylation of MAPK1 protein] (PMID 25780039)
- Suramin inhibits the reaction [the compound results in decreased phosphorylation of MAPK3 protein] (PMID 23516405)
- trametinib inhibits the reaction [the compound results in increased phosphorylation of MAPK3 protein] (PMID 25780039)
- U 0126 inhibits the reaction [the compound results in increased phosphorylation of MAPK3 protein] (PMID 25780039)
- MIR155 mRNA inhibits the reaction [Progesterone inhibits the reaction [the compound results in increased expression of MIR155 mRNA]] (PMID 22546503)
- Progesterone inhibits the reaction [the compound results in increased expression of MIR155 mRNA] (PMID 22546503)
- cinnamaldehyde inhibits the reaction [the compound results in increased expression of MYD88 mRNA] (PMID 18306459)
- pitavastatin inhibits the reaction [the compound results in increased expression of NOS2 mRNA] (PMID 18323514)
- Pravastatin inhibits the reaction [the compound results in increased expression of NOS2 mRNA] (PMID 18323514)
- sodium arsenite inhibits the reaction [the compound results in increased expression of NOS2 mRNA] (PMID 30726814)
- sodium arsenite inhibits the reaction [the compound results in increased expression of NOS2 protein] (PMID 30726814)
- Sodium Selenite inhibits the reaction [the compound results in increased expression of NOS2 protein] (PMID 18279804)
- Suramin inhibits the reaction [the compound results in decreased expression of P2RX7 protein] (PMID 23516405)
- Suramin inhibits the reaction [the compound results in decreased expression of P2RY2 protein] (PMID 23516405)
- the compound promotes the reaction [4-iodo-2,5-dimethoxyphenylisopropylamine results in increased expression of PTGS2 mRNA] (PMID 24889602)
- [the compound results in increased susceptibility to 4-iodo-2,5-dimethoxyphenylisopropylamine] which results in increased expression of PTGS2 mRNA (PMID 24889602)
- Resveratrol inhibits the reaction [the compound results in increased expression of PTGS2 protein] (PMID 16116226)
- Sodium Selenite inhibits the reaction [the compound results in increased expression of PTGS2 protein] (PMID 18279804)
- Progesterone promotes the reaction [the compound results in increased expression of SOCS1 mRNA] (PMID 22546503)
- sodium arsenite inhibits the reaction [the compound results in increased phosphorylation of STAT1 protein] (PMID 30726814)
- the compound results in increased phosphorylation of and results in increased activity of STAT3 protein (PMID 21195166)
- bafilomycin A1 promotes the reaction [the compound results in increased phosphorylation of TBK1 protein] (PMID 25780039)
- cinnamaldehyde inhibits the reaction [the compound results in increased expression of TLR3 mRNA] (PMID 18306459)
- TMPRSS2 gene mutant form results in decreased susceptibility to the compound (PMID 30626688)
- Citrinin inhibits the reaction [the compound results in increased expression of TNF mRNA] (PMID 22771370)
- Citrinin inhibits the reaction [the compound results in increased expression of TNF protein] (PMID 22771370)
- Cycloheximide inhibits the reaction [the compound results in increased secretion of TNF protein] (PMID 22319556)
- Dimethyl Sulfoxide inhibits the reaction [the compound results in increased secretion of TNF protein] (PMID 22319556)
- Ethanol inhibits the reaction [the compound results in increased expression of TNF mRNA] (PMID 22319556)
- Ethanol inhibits the reaction [the compound results in increased expression of TNF protein] (PMID 19500611)
- Ethanol inhibits the reaction [the compound results in increased secretion of TNF protein] (PMID 22319556)
- Ethanol promotes the reaction [Hydroxamic Acids analog promotes the reaction [Dimethyl Sulfoxide inhibits the reaction [the compound results in increased secretion of TNF protein]]] (PMID 22319556)
- Hydroxamic Acids analog inhibits the reaction [the compound results in increased secretion of TNF protein] (PMID 22319556)
- Hydroxamic Acids analog promotes the reaction [Dimethyl Sulfoxide inhibits the reaction [the compound results in increased secretion of TNF protein]] (PMID 22319556)
- Luteolin inhibits the reaction [the compound results in increased expression of TNF mRNA] (PMID 19426678)
- the compound promotes the reaction [deoxynivalenol results in increased expression of TNF mRNA] (PMID 16687389)
- sodium arsenite inhibits the reaction [the compound results in increased expression of TNF mRNA] (PMID 30726814)

Effects on cell and tissue processes:
- Calcitriol inhibits the reaction [the compound results in decreased behavioral fear response] (PMID 28316773)
- the compound results in decreased behavioral fear response (PMID 28316773)
- [the compound co-treated with Tretinoin] promotes the reaction [Tetanus Toxin results in increased cell differentiation], in Dendritic Cells, Follicular (PMID 19692622)
- [the compound co-treated with Tretinoin] promotes the reaction [Tetanus Toxin results in increased cell differentiation], in B-Lymphocytes (PMID 19692622)
- [the compound co-treated with Tretinoin] promotes the reaction [Tetanus Toxin results in increased cell differentiation], in Plasma Cells (PMID 19692622)
- the compound promotes the reaction [Tetanus Toxin results in increased cell differentiation], in Dendritic Cells, Follicular (PMID 19692622)
- the compound promotes the reaction [Tetanus Toxin results in increased cell differentiation], in B-Lymphocytes (PMID 19692622)
- the compound promotes the reaction [Tetanus Toxin results in increased cell differentiation], in Plasma Cells (PMID 19692622)
- [TMPRSS2 gene mutant form results in decreased susceptibility to the compound] which results in decreased cytokine production involved in inflammatory response, in Nose (PMID 30626688)
- the compound results in decreased ERK1 and ERK2 cascade, in Cerebrum, Synaptosomes (PMID 23516405)
- Suramin inhibits the reaction [the compound results in decreased ERK1 and ERK2 cascade], in Cerebrum, Synaptosomes (PMID 23516405)
- Calcitriol inhibits the reaction [the compound results in decreased learning or memory] (PMID 28316773)
- the compound results in decreased learning or memory (PMID 28316773)
- the compound results in decreased locomotory behavior (PMID 23516405)
- Suramin inhibits the reaction [the compound results in decreased locomotory behavior] (PMID 23516405)
- the compound affects maintenance of cell number, in CA1 Region, Hippocampal (PMID 30836164)
- the compound affects maintenance of cell number, in CA3 Region, Hippocampal (PMID 30836164)
- the compound results in increased neuron death, in Purkinje Cells (PMID 23516405)
- Suramin inhibits the reaction [the compound results in increased neuron death], in Purkinje Cells (PMID 23516405)
- alternaramide inhibits the reaction [the compound results in increased nitric oxide biosynthetic process], in Macrophages, Cell Line (PMID 26620692)
- alternaramide inhibits the reaction [the compound results in increased nitric oxide biosynthetic process], in Brain, Cell Line, Transformed (PMID 26620692)
- the compound results in increased nitric oxide biosynthetic process, in Macrophages, Cell Line (PMID 26620692)
- the compound results in increased nitric oxide biosynthetic process, in Brain, Cell Line, Transformed (PMID 26620692)
- the compound results in increased positive regulation of immune system process (PMID 24889602)
- the compound results in decreased postsynaptic density assembly, in Cerebrum, Synaptosomes (PMID 23516405)
- Suramin inhibits the reaction [the compound results in decreased postsynaptic density assembly], in Cerebrum, Synaptosomes (PMID 23516405)
- Calcitriol inhibits the reaction [the compound results in decreased social behavior] (PMID 28316773)
- the compound affects social behavior (PMID 30836164)
- the compound results in decreased social behavior (PMID 23516405, 28316773)
- Suramin inhibits the reaction [the compound results in decreased social behavior] (PMID 23516405)
- the compound results in increased T cell proliferation, in CD8-Positive T-Lymphocytes, Cells, Cultured (PMID 22916010)
- the compound affects temperature homeostasis (PMID 23516405)
- Suramin inhibits the reaction [the compound affects temperature homeostasis] (PMID 23516405)
- the compound results in decreased visual learning (PMID 30836164)

Compound: Poly I-C (MeSH D011070)
